Candidate Homo sapiens genes, from OCR of the figure and alias matching: IFNAR1, IFNAR2, MST1, IRAK1, IRAK2, TLR3, CGAS, MAVS, STAT1, TRAF3, STAT2, LATS1, LATS2, TBK1, IRF3, IRF9, JAK1, TYK2

Caption: Overview of reciprocal augment of Hippo-YAP signaling and innate antiviral response. YAP/TAZ antagonizes the innate antiviral response by inhibiting the activation of TBK1 (a) or IRF3 (b). cTAZ inhibits STAT1 activation and ISGs production (c). NDR2 promotes the K63-linked polyubiquitination of RIG-I, potentiating the IFN-β production (d). NDR1 facilitates TBK1 activation by mediating the activation of GSK3β (e). MST1 mediates the degradation of IRAK1, a negative regulator for IFN-β production (f). MST1 inhibits IRF3 (g) and TBK1 (h), repressing IFN-β production. IKKε mediates the degradation of YAP (i) and LATS1/2 (j). Activated IRF3 induces the transcription of MST1 and the activation of Hippo pathway (k). Activated IRF3 interacts with YAP-TEAD complex and promote the activation of YAP (l). In general, Hippo-YAP signaling and innate antiviral signaling exhibit reciprocal activation. The interplays between Hippo-YAP and innate antiviral signaling are highlighted with red color.
Paper: The Crosstalk Between Hippo-YAP Pathway and Innate Immunity. Shuai Wang, et al. Front Immunol. 2020;11:323. PMC7056731, F2
Pathway figure: Reciprocal augment of Hippo-YAP signaling and innate antiviral response
